tyrosine isonitrile desaturase/decarboxylase
Rhea reaction RHEA:56692

Enzyme classification: EC 1.14.20.10, tyrosine isonitrile desaturase/decarboxylase
Equation: (2S)-3-(4-hydroxyphenyl)-2-isocyanopropanoate + 2-oxoglutarate + O2 + H(+) = 4-[(E)-2-isocyanoethenyl]phenol + succinate + 2 CO2 + H2O
Left side:
- (2S)-3-(4-hydroxyphenyl)-2-isocyanopropanoate: CHEBI:140647; formula C10H8NO3, charge -1; SMILES [C-]#[N+][C@@H](Cc1ccc(O)cc1)C(=O)[O-]
- 2-oxoglutarate [2-oxoglutarate(2−)]: CHEBI:16810; formula C5H4O5, charge -2; SMILES O=C([O-])CCC(=O)C(=O)[O-]
- O2 [dioxygen]: CHEBI:15379; formula O2, charge 0; SMILES O=O
- H(+) [hydron]: CHEBI:15378; formula H, charge 1; SMILES [H+]
Right side:
- 4-[(E)-2-isocyanoethenyl]phenol: CHEBI:140650; formula C9H7NO, charge 0; SMILES [C-]#[N+]/C=C/c1ccc(O)cc1
- succinate [succinate(2−)]: CHEBI:30031; formula C4H4O4, charge -2; SMILES O=C([O-])CCC(=O)[O-]
- H2O [water]: CHEBI:15377; formula H2O, charge 0; SMILES O
- 2 x CO2 [carbon dioxide]: CHEBI:16526; formula CO2, charge 0; SMILES O=C=O
Reaction SMILES (left to right): [C-]#[N+][C@@H](CC1=CC=C(O)C=C1)C(=O)[O-].O=C([O-])CCC(=O)C(=O)[O-].O=O.[H+]>>[C-]#[N+]/C=C/C1=CC=C(O)C=C1.O=C([O-])CCC(=O)[O-].O=C=O.O=C=O.[H]O[H]
Status: approved, chemically balanced.
Cross-references: MetaCyc RXN-19266; KEGG R12076

Enzymes curated in Swiss-Prot (1 proteins, 1 organisms):
- Xenorhabdus nematophila (strain ATCC 19061 / DSM 3370 / CCUG 14189 / LMG 1036 / NCIMB 9965 / AN6): pvcB, Tyrosine isonitrile desaturase/decarboxylase (D3V9Q5; physiological direction left-to-right; experimental; PMID:25866990, PMID:22711807)

Literature: PMID:25866990, PMID:22711807
